Organism: Mus musculus
Source: CORUM 5.0

Subunits:
1. Calcrl
2. Crcp
3. Ramp2

Complex: Calcrl-Crcp-Ramp2 complex